Pathway figure: Intestinal bacteria and their metabolites on physical barriers
Paper: Updated review of research on the role of the gut microbiota and microbiota-derived metabolites in acute pancreatitis progression and inflammation-targeted therapy. Qiang Liu, et al. Int J Biol Sci. 2025;21(3). PMC11781165, F1
Text mining of the figure suggests these Homo sapiens genes: TLR4, MYD88, APC, CDKN1A, CTNNB1, SAMD9L

Caption: Effects of intestinal bacteria and their metabolites on physical barriers. The intercellular gaps between IECs are blocked by TJs, AJs and desmosomes. TJs are primarily composed of ZO-1, claudins, and occludins. Pathogenic bacteria and their cytotoxic byproduct, LPS, suppress occludin expression and induce ZO-1 aggregation by activating the TLR4/MyD88/p38 signaling pathway, upregulating Cdkn1a, and triggering NF‒κB signaling, ultimately disrupting intercellular junctions. C. jejuni-secreted HtrA compromises the epithelial barrier by inhibiting Cldn8 expression, thereby increasing paracellular permeability. In addition, IL-1, IL-6, and IL-13 further increase paracellular permeability by promoting the expression of Cldn2. The invasion of Fusobacterium nucleatum and the secretion of TNF-α, IL-1β, and IFN-γ activate MLCK1, leading to occludin internalization via myosin light chain phosphorylation, which increases intestinal permeability and facilitates gut microbiota translocation. Divertin, a small molecule, can specifically bind to the IgCAM domain in MLCK1 to inhibit its function. Conversely, probiotics such as L. reuteri and Bifidobacterium activate the Wnt/β-catenin pathway, promoting the proliferation of intestinal stem cells and restoring intestinal TJs. (Cdkn1a: cyclin-dependent kinase inhibitor; IECs: intestinal epithelial cells; TJs: tight junction; AJs: adherens junction; LPS: lipopolysaccharide; ZO-1: ZO1 tight junction protein; MLCK1: myosin light chain kinase)
